Organism: Bos taurus
Type: enzyme
EC: 2.7.11.16, 2.7.11.15
General function: Involved in ATP binding
Specific function: Specifically phosphorylates the agonist-occupied form of the beta-adrenergic and closely related receptors, probably inducing a desensitization of them. Key regulator of LPAR1 signaling. Competes with RALA for binding to LPAR1 thus affecting the signaling properties of the receptor. Desensitizes LPAR1 and LPAR2 in a phosphorylation-independent manner (By similarity). Positively regulates ciliary smoothened (SMO)-dependent Hedgehog (Hh) signaling pathway by faciltating the trafficking of SMO into the cilium and the stimulation of SMO activity (PubMed:21659505).

Associated metabolites:
ADP; Phosphate

Protein: Beta-adrenergic receptor kinase 1 (gene ADRBK1, UniProt P21146, BMDBP00202)